Organism: Azadirachta indica (Neem tree) (Melia azadirachta)

Member: Melianol synthase CYP71BQ5, gene CYP71BQ5, UniProt A0A7G9U7M0, EC 1.14.14.-
  dihydroniloticin + 2 reduced [NADPH--hemoprotein reductase] + 2 O2 => melianol + 2 oxidized [NADPH--hemoprotein reductase] + 3 H2O + 2 H(+) [RHEA:80283]
  Cofactors: heme
  Location: Membrane; Single-pass membrane protein
  Evidence for the pathway: by similarity
Member: Dihydroniloticin synthase CYP71CD2, gene CYP71CD2, UniProt A0A5B8ND26, EC 1.14.14.-
  tirucalla-7,24-dien-3beta-ol + 2 reduced [NADPH--hemoprotein reductase] + 2 O2 => dihydroniloticin + 2 oxidized [NADPH--hemoprotein reductase] + 2 H2O + 2 H(+) [RHEA:80279]
  Cofactors: heme
  Location: Membrane; Single-pass membrane protein
  Function: Monooxygenase involved in the biosynthesis of limonoids triterpene natural products such as azadirachtin, an antifeedant widely used as bioinsecticide, and possessing many medicinal applications including anti-tumoral, anti-malarial, anti-rheumatic, antibacterial, anti-inflammatory, anti-pyretic and diuretic effects (By similarity). Catalyzes the conversion of tirucalladienol to dihydroniloticin (By similarity).
  Evidence for the pathway: by similarity
Member: Tirucalladienol synthase OSC1, gene OSC1, UniProt A0A5B8NBN0, EC 5.4.99.56
  (S)-2,3-epoxysqualene => tirucalla-7,24-dien-3beta-ol [RHEA:31887] PMID:31371503
  Function: Oxidosqualene cyclase involved in the biosynthesis of limonoids triterpene natural products such as azadirachtin, an antifeedant widely used as bioinsecticide, and possessing many medicinal applications including anti-tumoral, anti-malarial, anti-rheumatic, antibacterial, anti-inflammatory, anti-pyretic and diuretic effects (PubMed:31371503). Converts 2,3-oxidosqualene (2,3-epoxysqualene) into tirucalladienol, generating rings and asymmetric centers in a single transformation (PubMed:31371503).
  Evidence for the pathway: experimental (PMID:31371503)

Pathway: terpenoid biosynthesis (secondary metabolite biosynthesis) in Azadirachta indica (Neem tree) (Melia azadirachta).
